# ryfD

Organism: Escherichia coli K-12 MG1655
Source: RegulonDB 14.5
Location: 2734153-2734295, reverse strand
Promoter sequences: the transcription start is the capital letter

Genes in order:
1. ryfD (b4609): small regulatory RNA RyfD

Transcription units:
- ryfD, from promoter ryfDp (sigma70), start 0 from ryfD, sequence atcgtcgcgacaagaccaccggtcgtatggcaagtttcatttggctgatataacctaaagAatcaagacgatccggtacgc. Strong evidence, PMID 15718303.
